birc5a (ZFIN:ZDB-GENE-030826-1)
GO-CAM causal activity model. Organism: Danio rerio.

Annotated activities:
- birc5a acts causally upstream of or within neurogenesis [mutant phenotype: PMID 19323830]
- birc5a acts causally upstream of or within blood vessel morphogenesis [mutant phenotype: PMID 17511868]
- birc5a acts causally upstream of or within positive regulation of angiogenesis [mutant phenotype: PMID 19323830]
- birc5a acts causally upstream of or within heart development [mutant phenotype: PMID 19652097]
- birc5a acts causally upstream of or within angiogenesis [mutant phenotype: PMID 17511868]
- birc5a acts causally upstream of or within vasculogenesis [mutant phenotype: PMID 19323830]
- birc5a acts causally upstream of or within regulation of neuron apoptotic process [mutant phenotype: PMID 21546908]
- birc5a acts causally upstream of or within neuron differentiation [mutant phenotype: PMID 21546908]
- birc5a acts causally upstream of or within negative regulation of apoptotic process [mutant phenotype: PMID 19323830]